Increase, CNS Neural cell death leads to Decrease, mbp
Key event relationship 3058, AOP-Wiki
Upstream event: Increase, CNS Neural cell death
Downstream event: Decrease, mbp

Part of:
- Neuron defect induced early behavioral change (AOP 471)